Reaction: H2O + [2-(3-Indolyl)-1(S)-carbamoylethyl]phosphoramidic acid 5'-adenosyl ester <-> AMP + L-Tryptophanamide (SABIO-RK)

Escherichia coli: Hydrolases (EC 3), hinT (P0ACE7). Source: Phosphoramidate pronucleotides: a comparison of the phosphoramidase substrate specificity of human and Escherichia coli histidine triad nucleotide binding proteins (PMID 17217311).
  - H2O + [2-(3-Indolyl)-1(S)-carbamoylethyl]phosphoramidic acid 5'-adenosyl ester => AMP + L-Tryptophanamide; rate law Michaelis-Menten; recombinant; pH 7.2, 25 °C; kcat 1.28 ± 0.09 s^-1, concentration([2-(3-Indolyl)-1(S)-carbamoylethyl]phosphoramidic acid 5'-adenosyl ester) 4e-06 to 5e-05 M, Km([2-(3-Indolyl)-1(S)-carbamoylethyl]phosphoramidic acid 5'-adenosyl ester) 9.4e-05 ± 9e-06 M, kcat/Km([2-(3-Indolyl)-1(S)-carbamoylethyl]phosphoramidic acid 5'-adenosyl ester) 1.4e+04 ± 2000 M^-1 s^-1
Homo sapiens: Hydrolases (EC 3), HINT1 (P49773). Source: Phosphoramidate pronucleotides: a comparison of the phosphoramidase substrate specificity of human and Escherichia coli histidine triad nucleotide binding proteins (PMID 17217311).
  - [2-(3-Indolyl)-1(S)-carbamoylethyl]phosphoramidic acid 5'-adenosyl ester + H2O => AMP + L-Tryptophanamide; tissue CEM cell; rate law Michaelis-Menten; recombinant; pH 7.2, 25 °C; concentration([2-(3-Indolyl)-1(S)-carbamoylethyl]phosphoramidic acid 5'-adenosyl ester) 4e-06 to 5e-05 M, kcat 0.45 ± 0.01 s^-1, Km([2-(3-Indolyl)-1(S)-carbamoylethyl]phosphoramidic acid 5'-adenosyl ester) 5e-05 ± 3e-06 M, kcat/Km([2-(3-Indolyl)-1(S)-carbamoylethyl]phosphoramidic acid 5'-adenosyl ester) 9200 ± 700 M^-1 s^-1